CDKN1A (part 1 of 3)
Organism: Homo sapiens
Identifier: P38936
Protein name: Cyclin-dependent kinase inhibitor 1

Regulation collected from pathway and interaction resources:
CDK2 (Cyclin-dependent kinase 2) inhibits CDKN1A [BEL-Large-Corpus, BioGRID, CancerCellMap, HINT, HPRD, InnateDB, IntAct, Kinexus, Lit-BM-17, MPPI, NetPath, NetworKIN, PhosphoPoint, PhosphoSite, REACH, RLIMS-P, SIGNOR, SPIKE, Sparser, Wang, iPTMnet, phosphoELM; PMID 10874474, 10918595, 25483090, 9284048, 12144826, 11302688, 12361598, 12839982, 15890360, 16765349, 16962592, 17418410, 17698606, 20839231, 23007395, 23737759, 24218572, 24358021, 26496610, 30833792, 33961781, 7780738, 8242751, 8641969, 8756624, 9284049, 9467962, 9546435, 9736735, 9840943, 15232106, 25241761, 25416956, 12058028, 12730199, 15964852, 16964243, 17570479, 10022118, 10878006, 11477082, 12383116, 12417722, 12800980, 12949733, 13678583, 15557281, 15647383, 18850315, 20102411, 20587660, 23443559, 23455922, 23602568, 26186194, 8622677, 9218599, 9380407, 9464540, 9472014, 9632134, 9658399, 9660939, 9858587, 15212693, 19440234, 20100570, 20519948, 25463440, 29899857, 31575057, 33166394, 16189514]
PCNA (DNA sliding clamp PCNA) activates CDKN1A [BioGRID, DIP, ELM, HINT, HPRD, HuRI, InnateDB, IntAct, LMPID, Lit-BM-17, SPIKE; PMID 19895794, 22383522, 25411249, 7780738, 7915843, 8861913, 8868473, 15576034, 7911228, 18703516, 18794347, 10873631, 11302688, 11313979, 11350925, 12930846, 12964161, 16082198, 16474839, 16510448, 16616141, 20605778, 20606006, 25502805, 25972089, 26272819, 26496610, 26688547, 29917264, 30217970, 30301766, 30833792, 33961781, 8647134, 8662825, 8861969, 9178907, 9465025, 9467962, 9545252, 9546435, 9632134, 9705499, 23139781, 16189514, 21988832, 25416956, 27107012, 31515488, 32296183, 10022118, 11254741, 17115032, 17588519, 19704162, 21415862, 23223023, 23443559, 26186194, 19231300, 19321391]
AKT1 (RAC-alpha serine/threonine-protein kinase) activates (majority of sources) or inhibits CDKN1A [ACSN, HINT, HPRD, HPRD-phos, Kinexus, Lit-BM-17, NCI-PID, NetworKIN, PhosphoPoint, PhosphoSite, REACH, RLIMS-P, Reactome, SIGNOR, SPIKE, Sparser, Wang, iPTMnet, phosphoELM; PMID 10217147, 10722653, 10949026, 11231573, 11463845, 11715018, 11756412, 11923280, 15169778, 15798220, 15808505, 16680151, 16697215, 16775416, 17052453, 17646672, 17680028, 18372248, 18570873, 18636226, 19216069, 20138985, 20214616, 20398329, 20452955, 20832730, 9812896, 9829964, 16982699, 10753973, 11779850, 12431783, 15001356, 16055744, 17570479, 25241761, 17855660, 20307683, 23886938, 26436589, 27603133, 34069970, 19440234, 24848107, 28358423, 31575057, 12042314, 16288292, 21933447]
TP53 (Cellular tumor antigen p53) activates (majority of sources) or inhibits CDKN1A [ACSN, Cui2007, HINT, IntAct, KEGG, Lit-BM-17, SPIKE, Sparser, Wang; PMID 20066118, 20182602, 20457558, 21340684, 6396087, 15509808, 16990795, 18443131, 19042971, 21483755, 34591612, 34591642, 9121469, 16616141, 21900206, 25241761, 35512704, 11896572, 12897156, 17371838, 19597488, 19922265, 28433629, 12748190, 19749794, 21163364]
CCNE1 (G1/S-specific cyclin-E1) inhibits CDKN1A [DIP, ELM, HINT, HPRD, IntAct, LMPID, Lit-BM-17, SPIKE, Wang; PMID 8242751, 11438644, 31831640, 8637717, 16765349, 30833792, 33961781, 8662825, 8756624, 9632134, 21988832, 25241761, 11477082, 12839982, 13678583, 17293600, 23443559, 8891332, 9218599, 9380407, 9472014, 9660939, 9716181, 17145710]
CDK4 (Cyclin-dependent kinase 4) acts on CDKN1A [HINT, HPRD, IntAct, Lit-BM-17, PhosphoPoint, PhosphoSite, REACH, SPIKE; PMID 16962592, 23007395, 23543736, 23737759, 30833792, 31831640, 33961781, 8242751, 8756624, 9106657, 15232106, 12383116, 15169570, 15695403, 17556661, 18850315, 20102411, 23443559, 8622677, 9464540, 9632134, 9658399, 28368408, 16189514]
HDAC1 (Histone deacetylase 1) activates CDKN1A [ACSN, HINT, Lit-BM-17; PMID 10385618, 10498883, 10778858, 11520855, 12545156, 15155580, 17508028, 17550342, 22370643, 22796940, 7736585, 9190208, 9315635, 9425340, 9618481, 9736735, 16082198, 16287849, 19049980, 20154723, 25241761]
AKT3 (RAC-gamma serine/threonine-protein kinase) inhibits (majority of sources) or activates CDKN1A [ACSN, KEGG, Reactome, TCRcuration, Wang; PMID 10217147, 11463845, 11756412, 16680151, 17646672, 17680028, 19216069, 20214616, 20398329, 20452955, 9829964, 12851486, 15023346, 23109003]
AKT2 (RAC-beta serine/threonine-protein kinase) activates (majority of sources) or inhibits CDKN1A [ACSN, InnateDB, Reactome, SIGNOR, SPIKE, Wang; PMID 10217147, 11463845, 11756412, 16680151, 17646672, 17680028, 19216069, 20214616, 20398329, 20452955, 9829964, 16982699, 21933447]
SKP2 (S-phase kinase-associated protein 2) inhibits CDKN1A [BioGRID, HINT, IntAct, Lit-BM-17, SIGNOR, SPIKE, Wang; PMID 17477906, 32035614, 15980415, 16376880, 18794347, 23261596, 30833792, 33961781, 25241761, 13678583, 17679094, 19686743, 15998794]
CDK1 (Cyclin-dependent kinase 1) acts on CDKN1A [HINT, HPRD, IntAct, Lit-BM-17, PhosphoPoint, PhosphoSite, REACH, RLIMS-P; PMID 23543736, 24218572, 26496610, 30833792, 32707033, 33961781, 9467962, 17679094, 21308745, 23602568, 26186194, 27384476]
PIM1 (Serine/threonine-protein kinase pim-1) activates CDKN1A [HPRD, HPRD-phos, Kinexus, PhosphoPoint, PhosphoSite, REACH, RLIMS-P, SIGNOR, Sparser, iPTMnet, phosphoELM; PMID 12431783, 10753973, 11756412, 11779850, 15001356, 17855660, 20307683, 20647331, 25121590, 25749412, 29467592, 31575057]
DTL (Denticleless protein homolog) acts on CDKN1A [ACSN, BioGRID, ELM, HINT, LMPID; PMID 11278750, 12820959, 15340381, 15688063, 18381890, 19440234, 23213251, 18703516, 18794347, 20606006, 21628527]
MAPK10 (Mitogen-activated protein kinase 10) acts on CDKN1A [HPRD, PhosphoSite, phosphoELM; PMID 12058028, 12730199, 15964852, 16508017, 19364816, 19822666, 22227330, 23737759, 25411249, 27384476, 28368408]
MAPK8 (Mitogen-activated protein kinase 8) activates CDKN1A [BEL-Large-Corpus, HPRD, HPRD-phos, Kinexus, NetworKIN, PhosphoPoint, PhosphoSite, REACH, RLIMS-P, SIGNOR, Sparser, Wang, iPTMnet, phosphoELM; PMID 12058028, 16964243, 18669648, 19664994, 11779850, 12730199, 15964852, 17570479, 17325029, 20519948]
CCNB1 (G2/mitotic-specific cyclin-B1) acts on CDKN1A [BioGRID, HINT, HPRD, IntAct, Lit-BM-17, REACH, RLIMS-P, SPIKE; PMID 15251430, 16082198, 30833792, 33961781, 8662825, 25241761, 17679094, 23443559, 27384476]
CDK6 (Cyclin-dependent kinase 6) inhibits CDKN1A [HINT, HPRD, IntAct, Kinexus, Lit-BM-17, PhosphoPoint, PhosphoSite, REACH, SIGNOR, SPIKE, Sparser, iPTMnet, phosphoELM; PMID 33961781, 15232106, 15964852, 20102411, 16508017, 19440234, 22375140, 25121590, 16713569]
CTBP1 (C-terminal-binding protein 1) activates CDKN1A [ACSN; PMID 12545156, 12676992, 15155580, 17508028, 17550342, 22370643, 22796940, 8242752, 9618481]
GSK3B (Glycogen synthase kinase-3 beta) inhibits CDKN1A [BEL-Large-Corpus, HPRD, Kinexus, NetworKIN, PhosphoPoint, PhosphoSite, REACH, RLIMS-P, SIGNOR, Sparser, iPTMnet, phosphoELM; PMID 11779850, 12058028, 17283049, 17570479, 15212693, 19440234, 20519948, 22154077, 28916781]
MYC (Myc proto-oncogene protein) inhibits CDKN1A [ACSN, SPIKE, Wang; PMID 10454538, 11283613, 11283614, 12545156, 15155580, 17550342, 9618481, 10920185, 15528212]
SMAD2 (SMAD family member 2) activates (majority of sources) or inhibits CDKN1A [ACSN, Wang; PMID 11013220, 11074002, 11283614, 12545156, 15155580, 17550342, 9389648, 9618481, 9670020]
HDAC3 (Histone deacetylase 3) activates (majority of sources) or inhibits CDKN1A [ACSN, SPIKE, Wang; PMID 12545156, 15155580, 17508028, 17550342, 22370643, 22796940, 9618481, 16533812]
SP1 (Transcription factor Sp1) activates CDKN1A [ACSN, SPIKE, Wang; PMID 11013220, 11074002, 12545156, 15155580, 17550342, 9389648, 9618481, 17026958]
ZBTB17 (Zinc finger and BTB domain-containing protein 17) inhibits (majority of sources) or activates CDKN1A [ACSN, SPIKE, Wang; PMID 10454538, 11283613, 11283614, 12545156, 15155580, 17550342, 9618481, 17828269]
CDK3 (Cyclin-dependent kinase 3) acts on CDKN1A [HINT, HPRD, HuRI, IntAct, Lit-BM-17, PhosphoPoint; PMID 24218572, 33961781, 9811456, 32296183, 23443559, 23602568, 26186194]
CDK5 (Cyclin-dependent kinase 5) acts on CDKN1A [HINT, IntAct, Lit-BM-17, Sparser; PMID 15890360, 30833792, 33961781, 23443559, 23455922, 23602568, 31910742]
FOXO1 (Forkhead box protein O1) activates (majority of sources) or inhibits CDKN1A [ACSN, SPIKE, Wang; PMID 11154281, 15084260, 17940099, 19380174, 21613825, 21708191, 15084259]
FOXO3 (Forkhead box protein O3) activates (majority of sources) or inhibits CDKN1A [ACSN, SPIKE, Wang; PMID 11154281, 15084260, 17940099, 19380174, 21613825, 21708191, 15084259]
SMAD3 (SMAD family member 3) activates (majority of sources) or inhibits CDKN1A [ACSN, Wang; PMID 11013220, 11074002, 12545156, 15155580, 17550342, 9389648, 9618481]
SMAD4 (SMAD family member 4) activates CDKN1A [ACSN, Wang; PMID 11013220, 11074002, 12545156, 15155580, 17550342, 9389648, 9618481]
MDM2 (E3 ubiquitin-protein ligase Mdm2) inhibits CDKN1A [HINT, Lit-BM-17, SIGNOR, Wang; PMID 14633995, 14761977, 20308078, 17373842, 20086099, 25241761]
PRKCA (Protein kinase C alpha type) activates CDKN1A [HPRD, Kinexus, PhosphoNetworks, PhosphoSite, SIGNOR, iPTMnet, phosphoELM; PMID 10753973, 11756412, 16055744, 17855660, 15851482, 15001356]
RBX1 (E3 ubiquitin-protein ligase RBX1) inhibits CDKN1A [ACSN, Wang; PMID 11278750, 12820959, 15340381, 15688063, 18381890, 19440234]
SNAI1 (Zinc finger protein SNAI1) activates CDKN1A [ACSN; PMID 12545156, 15155580, 17018611, 17550342, 22514743, 9618481]
DAPK3 (Death-associated protein kinase 3) activates CDKN1A [HPRD, HPRD-phos, Kinexus, PhosphoPoint, PhosphoSite, RLIMS-P, SIGNOR, SPIKE, Sparser, iPTMnet, phosphoELM; PMID 15001356, 11756412, 11779850, 12431783, 17855660]
ELAVL1 (ELAV-like protein 1) activates CDKN1A [HINT, SPIKE; PMID 15257295, 15371446, 17158160, 18519672, 19528229]
CASP3 (Caspase-3) activates CDKN1A [BioGRID, HINT, HPRD, HPRD-phos, Lit-BM-17, Wang; PMID 9799125, 10022118, 9660939, 25241761]
MIR17HG (Putative microRNA 17 host gene protein) inhibits CDKN1A [KEGG, SPIKE; PMID 19074875, 20299512, 20406979, 21741842]
AKT1 inhibits CDKN1A [TCRcuration; PMID 12851486, 15023346, 23109003]
BCCIP (BRCA2 and CDKN1A-interacting protein) activates CDKN1A [BioGRID, HINT, HPRD, Lit-BM-17, Wang; PMID 14726710, 19713748, 10878006]
DYRK1B (Dual specificity tyrosine-phosphorylation-regulated kinase 1B) activates CDKN1A [Kinexus, PhosphoNetworks, PhosphoPoint, PhosphoSite, REACH, SIGNOR, Sparser, iPTMnet, phosphoELM; PMID 15851482, 16055744, 29568347]
EP300 (Histone acetyltransferase p300) activates CDKN1A [HINT, Wang; PMID 15286281, 15509808, 18263614]
FOXM1 (Forkhead box protein M1) acts on CDKN1A [SPIKE; PMID 11391529, 12482952, 16314512]
MAPK1 (Mitogen-activated protein kinase 1) inhibits (majority of sources) or activates CDKN1A [HPRD, PhosphoSite, REACH, SIGNOR, Wang, iPTMnet, phosphoELM; PMID 19364816, 20519948, 28368408]
SKP1 (S-phase kinase-associated protein 1) inhibits CDKN1A [HINT, Lit-BM-17, SPIKE, Wang; PMID 16376880, 27215384, 25241761]
CDC7 (Cell division cycle 7-related protein kinase) acts on CDKN1A [HPRD, Lit-BM-17, PhosphoPoint, SPIKE; PMID 15232106, 17145710]
E2F1 (Transcription factor E2F1) activates CDKN1A [ACSN, SPIKE, Wang; PMID 10030670, 18319725]
E2F3 (Transcription factor E2F3) activates CDKN1A [ACSN, SPIKE; PMID 10030670, 18319725]
EP400 (E1A-binding protein p400) inhibits CDKN1A [SPIKE; PMID 17671089, 20548951]
HDAC4 (Histone deacetylase 4) inhibits (majority of sources) or activates CDKN1A [SPIKE, Wang; PMID 18632985, 18850004]
MAP3K5 (Mitogen-activated protein kinase kinase kinase 5) activates CDKN1A [HPRD, Kinexus, PhosphoSite, REACH, RLIMS-P, SIGNOR, Sparser, iPTMnet, phosphoELM; PMID 12820963, 17325029]
MAPK14 (Mitogen-activated protein kinase 14) activates CDKN1A [BEL-Large-Corpus, HPRD, PhosphoSite, RLIMS-P, SIGNOR, iPTMnet, phosphoELM; PMID 23745637, 12058028]
MAPK3 (Mitogen-activated protein kinase 3) acts on CDKN1A [AlzPathway, HPRD, PhosphoSite, REACH, phosphoELM; PMID 11193159, 28368408]
MAPK9 (Mitogen-activated protein kinase 9) acts on CDKN1A [HPRD, PhosphoSite, REACH, phosphoELM; PMID 17325029, 28368408]
MKRN1 (E3 ubiquitin-protein ligase makorin-1) inhibits CDKN1A [BioGRID, SIGNOR; PMID 34504644, 19536131]
MYC+ZBTB17 complex inhibits CDKN1A [SPIKE; PMID 12450789, 21144894]
TGFB1 (Transforming growth factor beta-1 proprotein) activates CDKN1A [BEL-Large-Corpus, REACH, RLIMS-P, Wang; PMID 12058028, 23741479]
TP63 (Tumor protein 63) inhibits CDKN1A [HINT, Wang; PMID 17965458, 20424327]
TSG101 (Tumor susceptibility gene 101 protein) inhibits CDKN1A [HPRD, Lit-BM-17, SPIKE, Wang; PMID 11943869, 16189514]
ACTL6A+ACTL6B+ARID1A+ARID1B+ARID2+PBRM1+SMARCA2+SMARCA4+SMARCB1+SMARCC1+SMARCC2+SMARCD1+SMARCD2+SMARCD3+SMARCE1 complex activates CDKN1A [SPIKE; PMID 18414052]
AR (Androgen receptor) activates CDKN1A [SPIKE; PMID 10076995]
ARNT+HIF1A complex activates CDKN1A [SPIKE; PMID 14517667]
CDKN1B (Cyclin-dependent kinase inhibitor 1B) acts on CDKN1A [Reactome, SPIKE; PMID 16189514]
CELF6 (CUGBP Elav-like family member 6) activates CDKN1A [SIGNOR; PMID 31534127]
CHEK1 (Serine/threonine-protein kinase Chk1) inhibits CDKN1A [RLIMS-P, SIGNOR, Sparser, iPTMnet; PMID 25486478]
COPS2+COPS3+COPS4+COPS5+COPS6+COPS7A+COPS7B+GPS1 complex inhibits CDKN1A [SPIKE; PMID 16380502]
CSNK2A1 (Casein kinase II subunit alpha) acts on CDKN1A [HPRD, PhosphoPoint; PMID 11255227]
CSNK2A1+CSNK2B complex acts on CDKN1A [SPIKE; PMID 11255227]
CUL1 (Cullin-1) inhibits CDKN1A [InnateDB, Wang; PMID 9736735]
CUL1+RBX1+SKP1+SKP2 complex inhibits CDKN1A [SPIKE; PMID 19231300]
CUL1+SKP1+SKP2 complex inhibits CDKN1A [SIGNOR; PMID 9736735]
CUL4A+DDB1+DTL complex inhibits CDKN1A [SPIKE; PMID 18794347]
CUL4A+DDB1+RBX1 complex inhibits CDKN1A [SPIKE; PMID 19231300]
DAPK1 (Death-associated protein kinase 1) acts on CDKN1A [REACH, iPTMnet; PMID 21914449]
DDB2 (DNA damage-binding protein 2) inhibits CDKN1A [SPIKE; PMID 16678110]
EGR1 (Early growth response protein 1) activates CDKN1A [SPIKE, Wang; PMID 12690110]
FOXP1 (Forkhead box protein P1) acts on CDKN1A [SPIKE; PMID 18347093]
GFI1B (Zinc finger protein Gfi-1b) inhibits CDKN1A [SPIKE; PMID 12874834]
HNF4A (Hepatocyte nuclear factor 4-alpha) acts on CDKN1A [SPIKE; PMID 18163890]
HNRNPK (Heterogeneous nuclear ribonucleoprotein K) activates CDKN1A [SPIKE; PMID 16360036]
ING1 (Inhibitor of growth protein 1) activates CDKN1A [SPIKE; PMID 16581770]
KHSRP (Far upstream element-binding protein 2) inhibits CDKN1A [SIGNOR; PMID 16364914]
LATS2 (Serine/threonine-protein kinase LATS2) inhibits CDKN1A [PhosphoSite, REACH, RLIMS-P, SIGNOR, Sparser, iPTMnet; PMID 23886938]
MAX+MYC+ZMIZ1 complex inhibits CDKN1A [SPIKE; PMID 15616584]
NEUROD1 (Neurogenic differentiation factor 1) activates CDKN1A [SPIKE; PMID 16251211]
NFIA (Nuclear factor 1 A-type) acts on CDKN1A [SPIKE; PMID 17130157]
NUAK1 (NUAK family SNF1-like kinase 1) acts on CDKN1A [PhosphoSite, REACH, Sparser; PMID 25329316]
PDK1 ([Pyruvate dehydrogenase (acetyl-transferring)] kinase isozyme 1, mitochondrial) acts on CDKN1A [HPRD, PhosphoSite, REACH, phosphoELM; PMID 20100570]
PIM2 (Serine/threonine-protein kinase pim-2) activates CDKN1A [HPRD, PhosphoSite, REACH, RLIMS-P, SIGNOR, Sparser, iPTMnet, phosphoELM; PMID 20307683]
PLCG1 (1-phosphatidylinositol 4,5-bisphosphate phosphodiesterase gamma-1) activates CDKN1A [SIGNOR, iPTMnet; PMID 31575057]
PLCG2 (1-phosphatidylinositol 4,5-bisphosphate phosphodiesterase gamma-2) activates CDKN1A [SIGNOR, iPTMnet; PMID 31575057]
PPARG (Peroxisome proliferator-activated receptor gamma) activates CDKN1A [SPIKE; PMID 15041706]
PRKCD (Protein kinase C delta type) acts on CDKN1A [REACH, Sparser, iPTMnet; PMID 22216119]
PRKN (E3 ubiquitin-protein ligase parkin) inhibits CDKN1A [SIGNOR; PMID 28656059]
PSME3 (Proteasome activator complex subunit 3) activates (majority of sources) or inhibits CDKN1A [SPIKE; PMID 18805416]
RB1 (Retinoblastoma-associated protein) activates CDKN1A [HPRD, Wang; PMID 10486249]
RBM38 (RNA-binding protein 38) activates CDKN1A [SIGNOR; PMID 17050675]
RNF126 (E3 ubiquitin-protein ligase RNF126) inhibits CDKN1A [SIGNOR; PMID 23026136]
RNF144B (E3 ubiquitin-protein ligase RNF144B) inhibits CDKN1A [HPRD, SIGNOR; PMID 12853982]
SMARCA4 (SWI/SNF-related matrix-associated actin-dependent regulator of chromatin subfamily A member 4) activates CDKN1A [SPIKE, Wang; PMID 18414052]
STAT1 (Signal transducer and activator of transcription 1-alpha/beta) activates CDKN1A [SPIKE; PMID 17992189]
STK11 (Serine/threonine-protein kinase STK11) inhibits (majority of sources) or activates CDKN1A [PhosphoSite, REACH, RLIMS-P, SIGNOR, Sparser, Wang; PMID 25329316]
STK38 (Serine/threonine-protein kinase 38) inhibits CDKN1A [SIGNOR, iPTMnet; PMID 21262772]
TRIM28 (Transcription intermediary factor 1-beta) inhibits (majority of sources) or activates CDKN1A [SPIKE, Wang; PMID 17942393]
TWIST1 (Twist-related protein 1) acts on CDKN1A [SPIKE; PMID 15545268]
ZBTB4 (Zinc finger and BTB domain-containing protein 4) inhibits CDKN1A [SPIKE; PMID 18451802]
Signalling regulators without a cited paper, each activates CDKN1A: ARHGAP24, ARNT, BMP1, COPS5, CREB1, EGF, HIF1A, IFNG, IGF1, IL1A, IL1B, JUN, KAT2A, MITF, NOTCH1, POU4F1, PPM1G, PRTN3, RAC1, RBPJ, RHOD, SMARCB1, SP3, SSRP1, STAT5A, TADA2B, TAF9, TCF3, TEK, TFDP1, TFDP2, ZNF385A [Wang]; MEOX2 [HuRI, Wang]; PRKAA1, PRKACB, SOAT1 [Cui2007, Wang]
Signalling regulators without a cited paper, each inhibits CDKN1A: CDKN2A, DNMT3A, FOXG1, FOXO4, GFI1, H2AZ1, HBP1, HDAC2, IRF1, MAX, NOC2L, NPM1, NR3C1, PTP4A1, PTP4A2, RHOA, TBX2, TP73, ZBTB5 [Wang]; TFAP4 [KEGG]
Signalling regulators without a cited paper, each acts on CDKN1A: GSK3A [PhosphoSite]; MAPK15, MAPK4, MAPK6, MAPK7, NLK [HPRD, PhosphoSite, phosphoELM]
TP53 (Cellular tumor antigen p53) activates (majority of sources) or inhibits CDKN1A [DoRothEA-A, DoRothEA-reviews, ExTRI, GOA, HOCOMOCO, HTRI, HTRIdb, IntAct, JASPAR, KEGG, KEGG-MEDICUS, NTNU.Curated, PAZAR, ReMap, RegNetwork, SIGNOR, TFactS, TRED, TRRUST, DoRothEA confidence A; PMID 10029406, 10037739, 10072388, 10094833, 10101800, 10321740, 10327058, 10348346, 10435630, 10498892, 10499591, 10522058, 10559267, 10566557, 10597242, 10625687, 10660101, 10749849, 10753197, 10777217, 10792001, 10799578, 10910098, 10935506, 11021966, 11032828, 11152513, 11162506, 11162600, 11175333, 11278953, 11313463, 11313928, 11375890, 11384995, 11395510, 11429705, 11444825, 11514734, 11557753, 11668476, 11739748, 11748232, 11890931, 11892838, 11895854, 11922774, 11973611, 12007564, 12045203, 12080472, 12168779, 12173040, 12203124, 12226108, 12239594, 12379483, 12384701, 12392301, 12420214, 12433990, 12560513, 12573582, 12609999, 12640112, 12665570, 12681065, 12716906, 12717415, 12748190, 12782287, 12806965, 12851404, 12869419, 12889596, 12902982, 12925527, 12934105, 14517211, 14522900, 14580351, 14612423, 14614448, 14614455, 14635196, 14722112, 14743206, 15007388, 15009091, 15024021, 15051477, 15067082, 15082782, 15136035, 15184659, 15208672, 15248906, 15259070, 15302882, 15339933, 15371422, 15489892, 15492238, 15496412, 15509808, 15539944, 15566940, 15586362, 15660129, 15710329, 15728246, 15738655, 15741235, 15790310, 15851483, 15856024, 15860260, 15872011, 15882981, 15897882, 15985438, 15988033, 16061648, 16103882, 16107883, 16131836, 16204065, 16230382, 16261158, 16288208, 16317118, 16341121, 16343438, 16410722, 16434701, 16458891, 16488074, 16537920, 16540664, 16557594, 16574813, 16581545, 16601686, 16733561, 16778203, 16778363, 16894028, 16931520, 16970927, 17101782, 17108107, 17121856, 17145718, 17146435, 17158927, 17167174, 17224908, 17280505, 17307334, 17317670, 17339230, 17344317, 17404570, 17509529, 17569660, 17592775, 17610896, 17646389, 17678435, 17685229, 17721438, 17762884, 17786325, 17878219, 17903248, 17916908, 17938176, 17942917, 17977830, 17996705, 17997002, 18059034, 18094076, 18172861, 18193090, 18208621, 18225552, 18269916, 18272192, 18419600, 18446786, 18451802, 18483411, 18505818, 18521083, 18573881, 18593586, 18615633, 18628250, 18644983, 18645003, 18645021, 18656471, 18690848, 18719376, 18755897, 18757425, 18769160, 18840648, 18951877, 19067706, 19118657, 19243472, 19244234, 19383287, 19394332, 19435914, 19472317, 19501055, 19608464, 19630958, 19713748, 19723072, 19738071, 19749793, 19789303, 19843844, 19846554, 19882681, 19954840, 20036872, 20124454, 20153576, 20187950, 20190809, 20331637, 20448457, 20473858, 20511722, 20531308, 20673369, 20696891, 20797428, 20814747, 20817677, 20843368, 20885946, 20962589, 21084835, 21093383, 21242964, 21245169, 21295542, 21317932, 21325288, 21524151, 21528307, 21541551, 21546904, 21552844, 21557991, 21606339, 21642427, 21715977, 21733196, 21791610, 21858218, 21900401, 21903579, 21957244, 21969549, 22001409, 22086179, 22172947, 22190353, 22244155, 22253232, 22266186, 22266868, 22270849, 22279545, 22290440, 22427654, 22480684, 22503977, 22514644, 22532570, 22611192, 22713239, 22732402, 22894933, 22948151, 22989750, 23017582, 23066038, 23100276, 23146670, 23149933, 23159636, 23187802, 23208500, 23329847, 23349794, 23474493, 23650552, 23665236, 23759594, 23874636, 24074410, 24096481, 24134839, 24189165, 24205274, 24289924, 24356969, 24379401, 24384472, 24559687, 24584189, 24599959, 24821727, 24821728, 24835508, 25024194, 7478511, 7566157, 7624134, 7624148, 7696178, 7753560, 7774811, 7777546, 7970699, 8242752, 8547219, 8557703, 8603071, 8616838, 8632901, 8641969, 8647846, 8691637, 8749722, 8752276, 8799837, 8816885, 8878553, 8910340, 9108440, 9154806, 9183012, 9191059, 9207798, 9216067, 9223430, 9224526, 9233781, 9268365, 9268733, 9288775, 9349504, 9360984, 9405685, 9440695, 9472102, 9519881, 9525742, 9535786, 9582019, 9588214, 9614553, 9652736, 9707425, 9714336, 9816061, 9816111, 9895308, 9916993, 9920903, 9926942]
SP1 (Transcription factor Sp1) activates (majority of sources) or inhibits CDKN1A [DoRothEA-A, ExTRI, GEREDB, HTRI, HTRIdb, IntAct, NFIRegulomeDB, NTNU.Curated, ORegAnno, PAZAR, RegNetwork, TFactS, TRED, TRRUST, DoRothEA confidence A; PMID 10030670, 10212208, 10321829, 10362258, 10485470, 10506225, 10601254, 10625687, 10649433, 10733944, 10809237, 10878024, 11064455, 11274368, 11384995, 11574165, 11842244, 11953011, 12151347, 12379120, 12434298, 12665570, 12727210, 12773551, 12782287, 12796485, 12806965, 14527674, 14529564, 14744793, 14755691, 15033443, 15041706, 15302882, 15345676, 15361832, 15389873, 15489892, 15528212, 15557281, 15659839, 15694666, 15694838, 15790310, 15899840, 15961274, 15978937, 15979845, 16081043, 16103879, 16298343, 16533812, 16706751, 16810128, 16818630, 17026958, 17090534, 17516505, 17556661, 17885207, 18202149, 18210215, 18270969, 18419600, 18509005, 18636159, 18850004, 19244234, 19318349, 19584258, 20301197, 20935676, 21184768, 21311948, 21325288, 21858218, 22001409, 22132221, 22427654, 23066038, 23184467, 23235480, 23329847, 23877711, 24451377, 24589735, 24821727, 7499379, 8557703, 8995437, 9183012, 9553133, 9580699, 9618481, 9819384]
MYC (Myc proto-oncogene protein) inhibits (majority of sources) or activates CDKN1A [ARACNe-GTEx, DoRothEA-A, ExTRI, HTRI, HTRIdb, IntAct, NTNU.Curated, SIGNOR, TFactS, TRRUST, DoRothEA confidence A; PMID 10319992, 10920185, 11274368, 12384701, 12408820, 12408868, 12545156, 12553001, 12565816, 12748190, 12835716, 14519204, 15071503, 15190211, 15474507, 15528212, 15616584, 15711923, 15757889, 15899785, 16204065, 16452181, 16706751, 16738884, 17885207, 18636159, 19150257, 19174556, 19270520, 20190815, 20551174, 20878079, 21042278, 21120446, 21400515, 21949397, 22371483, 22814619, 23804320]
SP3 (Transcription factor Sp3) activates (majority of sources) or inhibits CDKN1A [DoRothEA-A, ExTRI, HTRI, HTRIdb, NTNU.Curated, RegNetwork, TRED, TRRUST, DoRothEA confidence A; PMID 10321829, 10485470, 10625687, 10649433, 11064455, 12151347, 12379120, 12434298, 12773551, 15790310, 16103879, 16533812, 16810128, 18628250, 18850004, 19197985, 19584258, 20301197, 23066038, 23401853, 23676218, 7499379, 8995437, 9819384]
NFKB1 complex induces transcription of CDKN1A [ExTRI, NTNU.Curated, TRRUST; PMID 11082419, 11753650, 11973611, 15190207, 15659839, 15694838, 16513841, 16990795, 18269916, 18769160, 18803232, 18954936, 20385564, 21743958, 22305266, 22777360, 22781708, 23037503, 23271730, 23559092]
NFKB1+NFKB2 complex induces transcription of CDKN1A [ExTRI, NTNU.Curated, TRRUST; PMID 11082419, 11753650, 11973611, 15190207, 15659839, 15694838, 16513841, 16990795, 18269916, 18769160, 18803232, 18954936, 20385564, 21743958, 22305266, 22777360, 22781708, 23037503, 23271730, 23559092]
NFKB1+REL complex induces transcription of CDKN1A [ExTRI, NTNU.Curated, TRRUST; PMID 11082419, 11753650, 11973611, 15190207, 15659839, 15694838, 16513841, 16990795, 18269916, 18769160, 18803232, 18954936, 20385564, 21743958, 22305266, 22777360, 22781708, 23037503, 23271730, 23559092]
NFKB1+RELA complex induces transcription of CDKN1A [ExTRI, NTNU.Curated, TRRUST; PMID 11082419, 11753650, 11973611, 15190207, 15659839, 15694838, 16513841, 16990795, 18269916, 18769160, 18803232, 18954936, 20385564, 21743958, 22305266, 22777360, 22781708, 23037503, 23271730, 23559092]
NFKB1+RELB complex induces transcription of CDKN1A [ExTRI, NTNU.Curated, TRRUST; PMID 11082419, 11753650, 11973611, 15190207, 15659839, 15694838, 16513841, 16990795, 18269916, 18769160, 18803232, 18954936, 20385564, 21743958, 22305266, 22777360, 22781708, 23037503, 23271730, 23559092]
NFKB2 complex induces transcription of CDKN1A [ExTRI, NTNU.Curated, TRRUST; PMID 11082419, 11753650, 11973611, 15190207, 15659839, 15694838, 16513841, 16990795, 18269916, 18769160, 18803232, 18954936, 20385564, 21743958, 22305266, 22777360, 22781708, 23037503, 23271730, 23559092]
NFKB2+REL complex induces transcription of CDKN1A [ExTRI, NTNU.Curated, TRRUST; PMID 11082419, 11753650, 11973611, 15190207, 15659839, 15694838, 16513841, 16990795, 18269916, 18769160, 18803232, 18954936, 20385564, 21743958, 22305266, 22777360, 22781708, 23037503, 23271730, 23559092]
NFKB2+RELA complex induces transcription of CDKN1A [ExTRI, NTNU.Curated, TRRUST; PMID 11082419, 11753650, 11973611, 15190207, 15659839, 15694838, 16513841, 16990795, 18269916, 18769160, 18803232, 18954936, 20385564, 21743958, 22305266, 22777360, 22781708, 23037503, 23271730, 23559092]

Intercellular roles and location: intracellular
SIGNOR pathways: Acute Myeloid Leukemia; Cell cycle: G1/S phase transition; Cell cycle: G2/M phase transition; Rhabdomyosarcoma
NetPath pathways: Fibroblast growth factor-1 (FGF1); Gastrin; Transforming growth factor beta (TGF-beta) receptor
SignaLink pathways: T-cell receptor